Pathway: S-adenosyl-L-methionine biosynthesis
Organism: Escherichia fergusonii (strain ATCC 35469 / DSM 13698 / CCUG 18766 / IAM 14443 / JCM 21226 / LMG 7866 / NBRC 102419 / NCTC 12128 / CDC 0568-73)

Class: Amino-acid biosynthesis

Sub-pathway: S-adenosyl-L-methionine from L-methionine
Step 1 of 1: S-adenosylmethionine synthase, gene metK (EFER_2881), UniProt B7LPQ9, EC 2.5.1.6
  L-methionine + ATP + H2O = S-adenosyl-L-methionine + phosphate + diphosphate [RHEA:21080]
  Cofactors: Mg(2+), K(+)
  Location: Cytoplasm
  Function: Catalyzes the formation of S-adenosylmethionine (AdoMet) from methionine and ATP. The overall synthetic reaction is composed of two sequential steps, AdoMet formation and the subsequent tripolyphosphate hydrolysis which occurs prior to release of AdoMet from the enzyme.
  Evidence for the pathway: by sequence model
